Candidate Homo sapiens genes, from OCR of the figure and alias matching: VIP, PER2, VIPR2

Caption: Signaling pathway involved in resetting of a circadian rhythm with high‐concentration VIP induced fast PER2 reduction/degradation
Paper: An Automated Organotypic SCN Culture System Revealing Novel Insights into VIP Regulation of Circadian Rhythm. Kui Han, et al. Adv Sci (Weinh). 2026 Feb;13(10). PMC12915189, F6
Pathway figure: An Automated Organotypic SCN Culture System Revealing Novel Insights into VIP Regulation of Circadian Rhythm
